BTBD2: innate immunity interactions
Curated in InnateDB. Organism: Homo sapiens.

- CUL3 interacts with BTBD2 (physical association). affinity chromatography technology, PMID 19295130; affinity chromatography technology, PMID 17543862; affinity chromatography technology, PMID 21145461; anti tag coimmunoprecipitation, epithelial cell, embryonic kidney cell line, PMID 21145461; affinity chromatography technology, PMID 19995937